Nucleobase/Ascorbate Transporter (NAT) or Nucleobase:Cation Symporter-2 (NCS2)
Organism: Homo sapiens
Source: TCDB, family

Members (3):
SLC23A1, SLC23A2, SLC23A3